MCM (minichromosome maintenance complex)
Signalling relations curated in SPIKE. Organism: Homo sapiens.
mini-chromosome maintenance proteins (MCM) that are involved in the initiation of eukaryotic genome replication. The hexameric protein complex formed by MCM proteins is a key component of the pre-replication complex (pre_RC) and may be involved in the formation of replication forks and in the recruitment of other DNA replication related proteins. 

Complex with members: MCM2, MCM3, MCM4, MCM5, MCM6, MCM7, MCM10
Upstream: TIPIN activates (+) MCM by dephosphorylation, acting on MCM4 [Kondratov 2007, PMID 17644383]
Downstream: MCM activates (+) PLK1 by physical interaction. Xnopus PLX1 [Trenz 2008, PMID 18309293]
Interacts with: TIMELESS (IP) [PMID 17644383]